Regulon: Lysine regulon
Organism: Staphylococcus epidermidis ATCC 12228
Source: RegPrecise 3
Regulator type: RNA regulatory element
Size: 9 genes in 2 operons
Method: comparative genomics reconstruction; positions are relative to the first gene's start codon
Biological process: Lysine biosynthesis
Effector: Lysine
Regulator family: RF00168
Regulog: Lysine - Staphylococcaceae

Regulated operons:
- lysC-asd-SE1075-dapB-dapD-dapL-dapX-lysA. Element: GATTTTGATGAGGCG... at -232 (score 98.4). Genes: lysC (SE1073): Aspartokinase (EC 2.7.2.4); asd (SE1074): Aspartate-semialdehyde dehydrogenase (EC 1.2.1.11); SE1075: Dihydrodipicolinate synthase (EC 4.2.1.52); dapB (SE1076): Dihydrodipicolinate reductase (EC 1.3.1.26); dapD (SE1077): 2,3,4,5-tetrahydropyridine-2,6-dicarboxylate N-acetyltransferase (EC 2.3.1.89); dapL (SE1078): N-acetyl-L,L-diaminopimelate deacetylase (EC 3.5.1.47); dapX (SE1079): Diaminopimelate epimerase alternative form predicted for S.aureus (EC 5.1.1.7); lysA (SE1080): Diaminopimelate decarboxylase (EC 4.1.1.20).
- lysP. Element: AAATAGAGTTAGAGG... at -382 (score 111.6). Genes: lysP (SE1356): Lysine-specific permease.
